superpathway of β-D-glucuronosides degradation

Organism: Escherichia coli K-12 MG1655
Source: EcoCyc 27.1

Identifier: GLUCUROCAT-PWY
Synonyms: D-glucuronate catabolism; D-glucuronate degradation; glucuronic acid degradation; glucuronate degradation; β-D-glucuronide degradation
Pathway class: D-Glucuronate Degradation
Part of: superpathway of hexuronide and hexuronate degradation
Sub-pathways: β-D-glucuronide and D-glucuronate degradation; D-fructuronate degradation
Linked pathways: pyruvate -> pyruvate decarboxylation to acetyl CoA I; a β-D-glucuronoside -> glucuronide:H+ symporter; D-fructuronate -> D-fructuronate transporter; D-glucuronate -> D-glucuronate transporter; 2-dehydro-3-deoxy-D-gluconate -> transport of 2-dehydro-3-deoxy-D-gluconate; D-glyceraldehyde 3-phosphate -> glycolysis I (from glucose 6-phosphate)
Evidence: experimental

Summary:
E. coli can use β-D-glucuronides and the hexuronates D-glucuronate and D-fructuronate and as the sole sources of carbon for growth. β-D-glucuronides are detoxification products that are excreted into the mammalian gut in the bile. D-glucuronate is found in animal mucus and at low levels in plant tissues. The enzymes of this pathway were first described in a series of publications by Ashwell et al. [PMID 13584413, 13794771, 14401695, 13831814, 13813474].

The initial step in the degradation of β-glucuronides is hydrolysis by β-D-glucuronidase to yield D-glucuronate, which is subsequently isomerized to D-fructuronate by D-glucuronate isomerase, an enzyme which can carry out the analogous function in the D-galacturonate degradation I pathway. D-fructuronate then undergoes an NADH-dependent reduction to D-mannonate by D-mannonate oxidoreductase. D-mannonate dehydratase subsequently catalyzes dehydration to yield 2-dehydro-3-deoxy-D-gluconate. At this point, the superpathway of β-D-glucuronosides degradation and D-galacturonate degradation I pathways converge, and a common enzyme, 2-dehydro-3-deoxygluconokinase, phosphorylates 2-dehydro-3-deoxy-D-gluconate to yield 2-dehydro-3-deoxy-D-gluconate-6-phosphate, which enters central metabolism via the Entner-Doudoroff shunt.

Review: Mandrand-Berthelot, M.-A., Condemine, G., and Hugouvieux-Cotte-Pattat, N., EcoSal Module 3.4.2

Reaction steps:
[β-D-glucuronide and D-glucuronate degradation]
1. H2O + a β-D-glucuronoside => D-glucopyranuronate + an alcohol (EC 3.2.1.31; BETA-GLUCURONID-RXN)
   enzyme: β-D-glucuronidase, encoded by uidA (b1617); Km a β-D-glucuronoside 52 µM, a β-D-glucuronoside 80 µM; kcat a β-D-glucuronoside 162 /s; evidence: experimental, PMID 4607717, 6276362, 3534890, 3105604, 11388802, 4970455, 21051639, 23690068, 24684619. Note: Initial purification and characterization was reported for the enzyme from an E. coli strain isolated from a patient with cystitis [PMID 13271452].  Many assays of an E. coli enzyme (e.g. [PMID 337970, 6711814, 22535688]) were performed with commercial preparations obtained from Sigma Chemical Co.  The reported Km was measured with the artificial substrate PNPG (para-nitrophenyl-β-D-glucuronide) [PMID 11388802].
2. D-glucopyranuronate <=> aldehydo-D-glucuronate (RXN-14693; spontaneous)
3. aldehydo-D-glucuronate <=> D-fructuronate (EC 5.3.1.12; GLUCUROISOM-RXN)
   enzyme: D-glucuronate isomerase, encoded by uxaC (b3092); cofactors: Zn2+; inhibited by Zn2+, p-chloromercuribenzoate, o-phenanthroline, 2-mercaptoethanol, NaCN, Cu2+, EDTA, L-cysteine; Km aldehydo-D-glucuronate 290 µM; evidence: experimental, PMID 15358357, 4594308, 13794771. Note: The equilibrium of the reversible reaction depends on the buffer conditions; in phosphate buffer, it lies at about 45% fructuronate [PMID 13794771].
[D-fructuronate degradation]
4. D-fructuronate + H+ + NADH <=> NAD+ + D-mannonate (EC 1.1.1.57; MANNONOXIDOREDUCT-RXN)
   enzyme: D-mannonate oxidoreductase, encoded by uxuB (b4323); activated by Mg2+, Mn2+, Zn2+, Ca2+; inhibited by p-chloromercuribenzoate (noncompetitive), NAD+ (competitive), ATP (competitive); Km D-fructuronate 1000 µM, D-mannonate 1700 µM, D-mannonate 1800 µM, NADH 30 µM, D-mannonate 780 µM, NAD+ 200 µM, D-fructuronate 500 µM; evidence: experimental, PMID 14401695, 4402996, 4351435, 195622, 15358357. Note: The optimal pH for fructuronate reduction is 6.3, while the optimal pH for the reverse reaction, oxidation of mannonate, is 8.4. NADPH can substitute for NADH; the Km is 700 µM [PMID 4402996].
5. D-mannonate => H2O + 2-dehydro-3-deoxy-D-gluconate (EC 4.2.1.8; MANNONDEHYDRAT-RXN)
   enzyme: D-mannonate dehydratase, encoded by uxuA (b4322); activated by D-galacturonate, D-tagaturonate, Fe2+, D-glucuronate, D-altronate, Mn2+; inhibited by D-sorbitol (competitive), D-mannitol (competitive), glucuronamide (noncompetitive), mannonic amide (noncompetitive), D-gluconate (competitive), o-phenanthroline, p-chloromercuribenzoate; Km D-mannonate 20000 µM, D-mannonate 4790 µM; evidence: experimental, PMID 4581499, 3038546, 6759855, 22796868. Note: Inactivation of the enzyme by p-chloromercuribenzoate was reported by [PMID 4581499], but no inhibition was seen by [PMID 3038546].  The enzyme was first partially purified from E. coli W [PMID 13831814].
6. 2-dehydro-3-deoxy-D-gluconate + ATP => H+ + 2-dehydro-3-deoxy-D-gluconate 6-phosphate + ADP (EC 2.7.1.178, 2.7.1.45; DEOXYGLUCONOKIN-RXN)
   enzyme: 2-dehydro-3-deoxygluconokinase, encoded by kdgK (b3526); cofactors: Mn2+; Km 2-dehydro-3-deoxy-D-gluconate 1000 µM; evidence: experimental, PMID 13813474, 4944816. Note: Although the enzyme is most active with Mn2+ as a cofactor, it can also operate with Mg2+ or Co2+ [PMID 13813474, 4944816].
7. 2-dehydro-3-deoxy-D-gluconate 6-phosphate => D-glyceraldehyde 3-phosphate + pyruvate (EC 4.1.2.55, 4.1.2.14; KDPGALDOL-RXN)
   enzyme: 2-keto-3-deoxygluconate 6-phosphate aldolase, encoded by eda (b1850); inhibited by D-glyceraldehyde 3-phosphate (competitive), D-gluconate 6-phosphate (competitive); Km 2-dehydro-3-deoxy-D-gluconate 6-phosphate 350 µM; kcat 2-dehydro-3-deoxy-D-gluconate 6-phosphate 283.8 /s; evidence: experimental, PMID 11094340, 4936448. Note: Physiologically, the KDPG aldolase activity of KHG/KDPG aldolase proceeds in the aldol cleavage direction of the pathways shown here. KDPG is a toxic metabolite [PMID 9503620]. In vitro, KDPG aldolase catalyzes a reversible reaction (aldol cleavage/aldol condensation). In the aldol condensation direction, KDPG aldolase activity is highly specific for aldehyde substrates with a D-configuration at C2 [PMID 11094340].

Genes (6): uidA, uxaC, uxuB, uxuA, kdgK, eda
